L-valine biosynthesis in Nostoc sp. (strain PCC 7120 / SAG 25.82 / UTEX 2576)

Class: Amino-acid biosynthesis

Sub-pathway: L-valine from pyruvate
Step 2 of 4: Ketol-acid reductoisomerase (NADP(+)), gene ilvC (all2315), UniProt Q8YUM5, EC 1.1.1.86
  (2R)-2,3-dihydroxy-3-methylbutanoate + NADP(+) = (2S)-2-acetolactate + NADPH + H(+) [RHEA:22068]
  (2R,3R)-2,3-dihydroxy-3-methylpentanoate + NADP(+) = (S)-2-ethyl-2-hydroxy-3-oxobutanoate + NADPH + H(+) [RHEA:13493]
  Cofactors: Mg(2+)
  Evidence for the pathway: by sequence model
Step 3 of 4: Dihydroxy-acid dehydratase, gene ilvD (alr2771), UniProt Q8YTE6, EC 4.2.1.9
  (2R)-2,3-dihydroxy-3-methylbutanoate => 3-methyl-2-oxobutanoate + H2O [RHEA:24809]
  (2R,3R)-2,3-dihydroxy-3-methylpentanoate => (S)-3-methyl-2-oxopentanoate + H2O [RHEA:27694]
  Cofactors: [2Fe-2S] cluster, Mg(2+)
  Function: Functions in the biosynthesis of branched-chain amino acids. Catalyzes the dehydration of (2R,3R)-2,3-dihydroxy-3-methylpentanoate (2,3-dihydroxy-3-methylvalerate) into 2-oxo-3-methylpentanoate (2-oxo-3-methylvalerate) and of (2R)-2,3-dihydroxy-3-methylbutanoate (2,3-dihydroxyisovalerate) into 2-oxo-3-methylbutanoate (2-oxoisovalerate), the penultimate precursor to L-isoleucine and L-valine, respectively.
  Evidence for the pathway: by sequence model
